1-Acyl-sn-glycero-3-phosphoglycerol tetradecanoyl (cpd15319) in ModelSEED biochemistry

formula C20H40O9P, charge -1, mass 455.0

BiGG 1agpg140

Formed in:
- H2O + Phosphatidylglycerol ditetradecanoyl <=> H+ + Myristic acid + 1-Acyl-sn-glycero-3-phosphoglycerol tetradecanoyl (rxn09159, EC 3.1.1.4)
Consumed in:
- H2O + 1-Acyl-sn-glycero-3-phosphoglycerol tetradecanoyl <=> H+ + Glycerophosphoglycerol + Myristic acid (rxn08811, EC 3.1.1.5)